teriparatide
Type: peptide, approved drug

Targets:
1. PTH1 receptor [Pth1r] (agonist, full agonist; pIC50 8.1-8.7; rat; PMID 7896796)
2. PTH1 receptor [PTH1R] (agonist, full agonist; pIC50 7.4; human; PMID 8702701)
3. PTH2 receptor [Pth2r] (agonist, full agonist; pIC50 6.3; rat; PMID 11602681)
4. PTH2 receptor [PTH2R] (agonist, full agonist; pIC50 7.7-7.8; human; PMID 8702701, 11602681)